MNXR184073: reaction in the MetaNetX namespace

Reaction: Protein-Histidines (MNXM680853) + CPD-20918 (MNXM744325) = 2 RH (MNXM730255) + Methionine-synthase-cob-II-alamins (MNXM732144)
Not balanced or not checked.

The same reaction in each source database:
- ModelSEED rxn41469: Protein-Histidines + CPD-20918 = 2 RH + Methionine-synthase-cob-II-alamins
